EIF4A2: pathway-derived functional interactions
Reactome functional interaction network. Organism: Homo sapiens.

EIF4A2 acts on [catalysis, same complex, shared input] EIF4B, EIF4E, EIF4G1, EIF4H.
EIF4A2 acts on and is acted on by [catalysis, same complex, shared input] EIF4A1.
EIF4A2 is acted on by [activation, shared input] EIF5.
EIF4A2 is acted on by [catalysis, same complex, shared input] CNOT1, CNOT10, CNOT11, CNOT2, CNOT3, CNOT4, CNOT6, CNOT6L, CNOT7, CNOT9, TNKS1BP1.
EIF4A2 is acted on by [catalysis] CNOT8, PAN2, PAN3, PARN, TUT4, TUT7.
EIF4A2 is functionally linked, without direction, to [same complex, shared input] BTG4, DIS3L2, EIF1AX, EIF2S1, EIF2S2, EIF2S3, EIF3A, EIF3B, EIF3C, EIF3D, EIF3E, EIF3F, EIF3G, EIF3H, EIF3I, EIF3J, EIF3K, EIF3L, EIF3M, FAU, PABPC1, PABPN1, PABPN1L, RPL13A, RPS10, RPS11, RPS12, RPS13, RPS14, RPS15, RPS15A, RPS16, RPS17, RPS18, RPS19, RPS2, RPS20, RPS21, RPS23, RPS24, RPS25, RPS26, RPS27, RPS27A, RPS28, RPS29, RPS3, RPS3A, RPS4X, RPS4Y1, RPS5, RPS6, RPS7, RPS8, RPS9, RPSA.
EIF4A2 is functionally linked, without direction, to [same complex] EIF4E3, EIF4G2, EIF4G3, PAIP1.
EIF4A2 is functionally linked, without direction, to [shared input] ARIH1, EIF4E2, HERC5, ISG15, UBE2L6.